Galactosylceramide biosynthesis in Mus musculus (Mouse)

Class: Sphingolipid metabolism

Member: Fatty acid 2-hydroxylase, gene Fa2h, UniProt Q5MPP0, EC 1.14.18.-
  a 1,2-saturated fatty acid + 2 Fe(II)-[cytochrome b5] + O2 + 2 H(+) => a (R)-2-hydroxy fatty acid + 2 Fe(III)-[cytochrome b5] + H2O [RHEA:38855] PMID:22517924
  hexadecanoate + 2 Fe(II)-[cytochrome b5] + O2 + 2 H(+) => (R)-2-hydroxyhexadecanoate + 2 Fe(III)-[cytochrome b5] + H2O [RHEA:38551] PMID:22517924
  octadecanoate + 2 Fe(II)-[cytochrome b5] + O2 + 2 H(+) => (R)-2-hydroxyoctadecanoate + 2 Fe(III)-[cytochrome b5] + H2O [RHEA:39815]
  docosanoate + 2 Fe(II)-[cytochrome b5] + O2 + 2 H(+) => 2-hydroxydocosanoate + 2 Fe(III)-[cytochrome b5] + H2O [RHEA:39819]
  tetracosanoate + 2 Fe(II)-[cytochrome b5] + O2 + 2 H(+) => (R)-2-hydroxytetracosanoate + 2 Fe(III)-[cytochrome b5] + H2O [RHEA:38559]
  Cofactors: Zn(2+)
  Location: Endoplasmic reticulum membrane; Multi-pass membrane protein. Microsome membrane; Multi-pass membrane protein
  Evidence for the pathway: experimental (PMID:15658937, PMID:18815260)
Member: 2-hydroxyacylsphingosine 1-beta-galactosyltransferase, gene Ugt8, UniProt Q64676, EC 2.4.1.47
  an N-acylsphing-4-enine + UDP-alpha-D-galactose => a beta-D-galactosyl-(1<->1')-N-acylsphing-4-enine + UDP + H(+) [RHEA:13093]
  N-(2-hydroxy-hexanoyl)-sphing-4-enine + UDP-alpha-D-galactose => N-(2-hydroxy-hexanoyl)-beta-D-galactosyl-sphing-4-enine + UDP + H(+) [RHEA:43400]
  N-(2-hydroxy-hexanoyl)-sphinganine + UDP-alpha-D-galactose => N-(2-hydroxyhexanoyl)-beta-D-galactosylsphinganine + UDP + H(+) [RHEA:43404]
  an N-acyl-sphingoid base + UDP-alpha-D-galactose = a beta-D-Gal-(1<->1')-ceramide + UDP + H(+) [RHEA:48344]
  Location: Membrane; Single-pass membrane protein. Endoplasmic reticulum
  Evidence for the pathway: by similarity
